Organism: Psychrobacter sp. (strain PRwf-1)

Sub-pathway: (S)-tetrahydrodipicolinate from L-aspartate
Step 3 of 4: 4-hydroxy-tetrahydrodipicolinate synthase, gene dapA (PsycPRwf_2124), UniProt A5WHC3, EC 4.3.3.7
  L-aspartate 4-semialdehyde + pyruvate = (2S,4S)-4-hydroxy-2,3,4,5-tetrahydrodipicolinate + H2O + H(+) [RHEA:34171]
  Location: Cytoplasm
  Evidence for the pathway: by sequence model

Sub-pathway: LL-2,6-diaminopimelate from (S)-tetrahydrodipicolinate (succinylase route)
Step 1 of 3: 2,3,4,5-tetrahydropyridine-2,6-dicarboxylate N-succinyltransferase, gene dapD (PsycPRwf_0897), UniProt A5WDV6, EC 2.3.1.117
  (S)-2,3,4,5-tetrahydrodipicolinate + succinyl-CoA + H2O = (S)-2-succinylamino-6-oxoheptanedioate + CoA [RHEA:17325]
  Location: Cytoplasm
  Evidence for the pathway: by sequence model
Step 3 of 3: Succinyl-diaminopimelate desuccinylase, gene dapE (PsycPRwf_0642), UniProt A5WD56, EC 3.5.1.18
  N-succinyl-(2S,6S)-2,6-diaminopimelate + H2O = (2S,6S)-2,6-diaminopimelate + succinate [RHEA:22608]
  Cofactors: Zn(2+), Co(2+)
  Function: Catalyzes the hydrolysis of N-succinyl-L,L-diaminopimelic acid (SDAP), forming succinate and LL-2,6-diaminopimelate (DAP), an intermediate involved in the bacterial biosynthesis of lysine and meso-diaminopimelic acid, an essential component of bacterial cell walls.
  Evidence for the pathway: by sequence model

Sub-pathway: DL-2,6-diaminopimelate from LL-2,6-diaminopimelate
Step 1 of 1: Diaminopimelate epimerase, gene dapF (PsycPRwf_0349), UniProt A5WCB3, EC 5.1.1.7
  (2S,6S)-2,6-diaminopimelate = meso-2,6-diaminopimelate [RHEA:15393]
  Location: Cytoplasm
  Function: Catalyzes the stereoinversion of LL-2,6-diaminopimelate (L,L-DAP) to meso-diaminopimelate (meso-DAP), a precursor of L-lysine and an essential component of the bacterial peptidoglycan.
  Evidence for the pathway: by sequence model

Pathway: L-lysine biosynthesis via DAP pathway (amino-acid biosynthesis) in Psychrobacter sp. (strain PRwf-1).
